Arsenicals
Homo sapiens, Comparative Toxicogenomics Database, MeSH D001152

Arsenicals results in increased expression of mRNA:
- ADAP1, ARPIN, ARSI, ARSLP1, CCDC144BP, CCNB3, CFP, COL22A1, CRCT1, CYGB, CYP24A1, FAM20A, FGD3, FGF5, FKBP10, FN1, FTH1, GET4, HCLS1, HMOX1, IL6, INHBA, JMJD7, KLK8, LINC02265, LY6D, MYEOV, NIPAL4, SLC10A6, SLC13A3, SLC4A5, SLC7A11, SMOC1, SPATC1L, SYNPO2, UGT1A8, ZNF469 (PMID 28625800)
- CD44, DNMT1, DNMT3A, PROM1, RARB, SOX2 (PMID 34303791)
- EGR1, PTGS2, SOCS3 (PMID 28025110)
- H19, HOTAIR, MALAT1 (PMID 26735578)
- MIR107, MIR26B (PMID 24327377)
- MIR21, STAT3 (PMID 23255093)
- MEG3 (PMID 33033900)
- NFE2L2 (PMID 24632381)

Arsenicals results in decreased expression of mRNA:
- ACADL, ACSM1, ADAMTS9, ADORA2A, AMY1B, BEND5, CD300A, CHST1, CMC4, CRISP3, FAM169BP, FAM177B, FETUB, GAS1, GINS2, H19, HCG27, HCP5, HLA-DQA1, IL19, IRGQ, KIT, LINC01060, LINC01089, LRRC26, LUC7L2, LYZ, NKD1, NOS2, NXF2, PCDH19, PLA2G7, PLIN1, RAD51-AS1, RBM20, RTL10, SCGB1A1, SEC14L3, SLCO2A1, SNORC, SOX21, ST20, STATH, TSLP, TVP23C, WFDC6 (PMID 28625800)
- MIR148B, MIR152, MIR29C (PMID 34303791)
- AS3MT, SOD2 (PMID 32539644)
- MAP3K3, PREX1 (PMID 24327377)
- CDKN2A (PMID 23073540)

Arsenicals results in increased methylation of promoter:
- ANKFY1, ANPEP, ANXA2R, ASAP1, ASTN2, ATP5F1D, CALHM1, COL12A1, DCAF6, DLX6-AS1, EOMES, FBXW8, FENDRR, GGA2, GPNMB, H3C8, HELZ2, IGFBP5, IGSF21, KCNT2, LAMA2, LINC00200, LRP5L, LRRC40, MAFF, MAPK15, MEIS2, METTL13, NCAN, NRSN1, OR4Q3, OR8S1, PCDHGC5, PRDM2, PSMB2, RALGPS1, RGPD4-DT, RIIAD1, SLC12A7, TAOK2, TARID, TMSB15A, IFT54, UBE3C, USP7, VWA3A, YJEFN3, ZBTB39, ZNF14 (PMID 26039340)
- MLH1 (PMID 23073540)
- PRKCD (PMID 23315758)

Arsenicals results in decreased methylation of promoter:
- GAD1, INS, IRF1, MAP3K1, PDX1, SOCS6, TNFRSF1B, TRAF6, VAMP2 (PMID 23315758)

Arsenicals results in increased expression of protein:
- CSF2, IL6, TNF (PMID 11312651)

Arsenicals results in increased phosphorylation of protein:
- AKT1, EZH2 (PMID 23255093)

Arsenicals analog results in increased expression of mRNA:
- APAF1 (PMID 16778962)

Arsenicals results in increased methylation of promoter alternative form:
- CDKN2A (PMID 23073540)

Arsenicals affects the acetylation of protein:
- H3-4 (PMID 19061910)

Arsenicals results in decreased secretion of protein:
- LYZ (PMID 28625800)

Arsenicals affects the expression of mRNA:
- RARB (PMID 34303791)

Arsenicals results in decreased expression of protein:
- RARB (PMID 34303791)

Arsenicals affects the phosphorylation of protein:
- STAT3 (PMID 23255093)

Arsenicals affects the acetylation of promoter:
- WNT5A (PMID 19061910)

Interactions in context:
- ADIPOQ gene SNP affects the susceptibility to Arsenicals (PMID 29723618)
- AKT1 mutant form inhibits the reaction [Arsenicals results in increased phosphorylation of EZH2 protein] (PMID 23255093)
- MAPK8 mutant form inhibits the reaction [Arsenicals results in increased phosphorylation of AKT1 protein] (PMID 23255093)
- MIR21 mRNA affects the reaction [Arsenicals results in increased phosphorylation of AKT1 protein] (PMID 23255093)
- stattic inhibits the reaction [Arsenicals results in increased phosphorylation of AKT1 protein] (PMID 23255093)
- APOE gene SNP results in increased susceptibility to [Arsenic results in increased abundance of Arsenicals] (PMID 37787746)
- Arsenicals affects the reaction [AS3MT gene polymorphism affects the metabolism of Arsenicals] (PMID 27370415)
- AS3MT gene polymorphism affects the reaction [Arsenicals results in increased methylation of CDKN2A promoter alternative form] (PMID 23073540)
- AS3MT gene polymorphism affects the susceptibility to Arsenicals (PMID 23073540)
- AS3MT gene SNP affects the methylation of Arsenicals (PMID 26928318, 33549147)
- AS3MT protein polymorphism affects the susceptibility to Arsenicals (PMID 24361376)
- AS3MT protein results in increased abundance of Arsenicals metabolite (PMID 21447609)
- [AS3MT protein results in increased abundance of Arsenicals metabolite] which affects the susceptibility to LATS1 gene mutant form (PMID 21447609)
- AS3MT protein results in increased methylation of Arsenicals (PMID 24124590, 24361376)
- [Arsenic results in increased abundance of Arsenicals] which affects the expression of CCL7 mRNA (PMID 28793237)
- [COX5A gene SNP affects the susceptibility to Arsenic] which affects the abundance of Arsenicals (PMID 29751399)
- [CXCR1 gene SNP affects the susceptibility to Arsenic] which affects the abundance of Arsenicals (PMID 29751399)
- [Arsenicals co-treated with Alitretinoin] results in increased expression of DNMT1 mRNA (PMID 34303791)
- [Arsenicals co-treated with Poly I-C co-treated with Alitretinoin] results in increased expression of DNMT1 mRNA (PMID 34303791)
- [Arsenicals co-treated with Poly I-C] results in increased expression of DNMT1 mRNA (PMID 34303791)
- [Arsenicals co-treated with Alitretinoin] results in increased expression of DNMT3A mRNA (PMID 34303791)
- [Arsenicals co-treated with Poly I-C co-treated with Alitretinoin] results in increased expression of DNMT3A mRNA (PMID 34303791)
- [Arsenicals co-treated with Poly I-C] results in increased expression of DNMT3A mRNA (PMID 34303791)
- Arsenicals promotes the reaction [Tetradecanoylphorbol Acetate promotes the reaction [NFE2L2 protein binds to EP300 protein]] (PMID 24632381)
- MAPK8 mutant form inhibits the reaction [Arsenicals results in increased phosphorylation of EZH2 protein] (PMID 23255093)
- MIR21 mRNA affects the reaction [Arsenicals results in increased phosphorylation of EZH2 protein] (PMID 23255093)
- pyrazolanthrone inhibits the reaction [Arsenicals results in increased phosphorylation of EZH2 protein] (PMID 23255093)
- stattic inhibits the reaction [Arsenicals results in increased phosphorylation of EZH2 protein] (PMID 23255093)
- [GCLC gene SNP affects the susceptibility to Arsenic] which affects the abundance of Arsenicals (PMID 29751399)
- Arsenicals promotes the reaction [Tetradecanoylphorbol Acetate results in increased expression of GCLM mRNA] (PMID 24632381)
- GSTT1 gene polymorphism affects the abundance of and affects the methylation of Arsenicals (PMID 27084675)
- HEMK2 protein affects the susceptibility to Arsenicals (PMID 21193388)
- [Arsenic results in increased abundance of Arsenicals] which affects the expression of HLA-DQA1 mRNA (PMID 28793237)
- Arsenicals promotes the reaction [Tetradecanoylphorbol Acetate results in increased expression of HMOX1 mRNA] (PMID 24632381)
- [Arsenic results in increased abundance of Arsenicals] which affects the expression of ICAM5 mRNA (PMID 28793237)
- [MAP2K6 gene mutant form results in increased activity of MAP2K6 protein] which results in increased susceptibility to Arsenicals (PMID 27278863, 27278863)
- MAPK8 mutant form affects the reaction [Arsenicals affects the phosphorylation of STAT3 protein] (PMID 23255093)
- S-Adenosylmethionine inhibits the reaction [Arsenicals results in increased expression of MEG3 mRNA] (PMID 33033900)
- [Arsenicals co-treated with Alitretinoin] results in decreased expression of MIR148B mRNA (PMID 34303791)
- [Arsenicals co-treated with Poly I-C] results in decreased expression of MIR148B mRNA (PMID 34303791)
- [Arsenicals co-treated with Alitretinoin] results in decreased expression of MIR152 mRNA (PMID 34303791)
- [Arsenicals co-treated with Poly I-C co-treated with Alitretinoin] results in decreased expression of MIR152 mRNA (PMID 34303791)
- [Arsenicals co-treated with Poly I-C] results in decreased expression of MIR152 mRNA (PMID 34303791)
- [Arsenicals co-treated with Alitretinoin] results in increased expression of MIR29C mRNA (PMID 34303791)
- [Arsenicals co-treated with Poly I-C co-treated with Alitretinoin] results in decreased expression of MIR29C mRNA (PMID 34303791)
- [Arsenicals co-treated with Poly I-C] results in decreased expression of MIR29C mRNA (PMID 34303791)
- Arsenicals promotes the reaction [Tetradecanoylphorbol Acetate results in increased expression of and affects the localization of NFE2L2 protein] (PMID 24632381)
- [NFE2L2 gene mutant form results in increased activity of NFE2L2 protein] which results in increased susceptibility to Arsenicals (PMID 27278863, 27278863)
- Arsenicals promotes the reaction [Tetradecanoylphorbol Acetate results in increased expression of NQO1 mRNA] (PMID 24632381)
- [NR3C2 gene SNP affects the susceptibility to Arsenic] which affects the abundance of Arsenicals (PMID 29751399)
- [Arsenicals co-treated with Alitretinoin] affects the expression of RARB mRNA (PMID 34303791)
- [Arsenicals co-treated with Alitretinoin] results in decreased expression of RARB protein (PMID 34303791)
- [Arsenicals co-treated with Poly I-C] affects the expression of RARB mRNA (PMID 34303791)
- [Arsenicals co-treated with Poly I-C co-treated with Alitretinoin] results in decreased expression of RARB mRNA (PMID 34303791)
- [Arsenicals co-treated with Poly I-C co-treated with Alitretinoin] results in decreased expression of RARB protein (PMID 34303791)
- [Arsenicals co-treated with Poly I-C] results in decreased expression of RARB protein (PMID 34303791)
- stattic affects the reaction [Arsenicals affects the phosphorylation of STAT3 protein] (PMID 23255093)
- [TXN gene SNP affects the susceptibility to Arsenic] which affects the abundance of Arsenicals (PMID 29751399)

Effects on cell and tissue processes:
- [Arsenic results in increased abundance of Arsenicals] which results in decreased cognition (PMID 37787746)
- Arsenicals affects cortisol metabolic process, in Saliva (PMID 31232058)
- [Arsenicals affects cortisol metabolic process] which affects the abundance of Hydrocortisone, in Saliva (PMID 31232058)
- [Arsenicals results in increased reactive nitrogen species metabolic process] which results in increased depurination, in Tissues (PMID 28025110)
- [[Arsenicals results in increased reactive nitrogen species metabolic process] which results in increased depurination] which results in increased abundance of 8-nitroguanine, in Urine (PMID 28025110)
- Arsenicals affects the reaction [AS3MT gene polymorphism results in increased detoxification of arsenic-containing substance], in Urine (PMID 27370415)
- [Arsenic Trioxide results in decreased detoxification of arsenic-containing substance] which results in decreased methylation of Arsenicals, in Urine (PMID 33549147)
- [Arsenic Trioxide results in decreased detoxification of arsenic-containing substance] which results in decreased methylation of Arsenicals, in Hair (PMID 33549147)
- [Arsenic Trioxide results in decreased detoxification of arsenic-containing substance] which results in decreased methylation of Arsenicals, in Nails (PMID 33549147)
- [Hydrogen Peroxide results in decreased detoxification of arsenic-containing substance] which results in decreased methylation of Arsenicals, in Hep G2 Cells (PMID 27721063)
- Arsenicals affects DNA hypermethylation, in Urinary Tract, Cells (PMID 26039340)
- Arsenicals results in decreased DNA methylation on cytosine within a CG sequence, in Fetal Blood, Leukocytes, Mononuclear (PMID 24965135)
- Arsenicals results in increased DNA methylation on cytosine within a CG sequence, in Fetal Blood (PMID 23757598)
- Arsenicals results in increased histone H3-K18 acetylation, in Leukocytes (PMID 29966674)
- Arsenicals results in decreased histone H4-K8 acetylation, in Leukocytes (PMID 29966674)
- Arsenicals results in increased hypomethylation of CpG island, in Fetal Blood, Lymphocytes (PMID 28025110)
- [Arsenicals results in increased hypomethylation of CpG island] which results in decreased methylation of EGR1 promoter, in Fetal Blood, Lymphocytes (PMID 28025110)
- [Arsenicals results in increased hypomethylation of CpG island] which results in decreased methylation of PTGS2 promoter, in Fetal Blood, Lymphocytes (PMID 28025110)
- [Arsenicals results in increased hypomethylation of CpG island] which results in decreased methylation of SOCS3 promoter, in Fetal Blood, Lymphocytes (PMID 28025110)
- [Arsenic results in increased abundance of Arsenicals] which results in decreased motor behavior (PMID 37787746)
- [Arsenic results in increased abundance of Arsenicals] which affects mRNA transcription, in CD4-Positive T-Lymphocytes, Cells, Cultured (PMID 27838757)
- [[MAP2K6 gene mutant form results in increased activity of MAP2K6 protein] which results in increased susceptibility to Arsenicals] which results in increased positive regulation of transcription by RNA polymerase II, in HEK293 Cells (PMID 27278863)
- [[NFE2L2 gene mutant form results in increased activity of NFE2L2 protein] which results in increased susceptibility to Arsenicals] which results in increased positive regulation of transcription by RNA polymerase II, in HEK293 Cells (PMID 27278863)
- Arsenicals results in increased reactive nitrogen species metabolic process, in Tissues (PMID 28025110)
- [Arsenic results in increased abundance of Arsenicals] which affects regulation of DNA methylation, in CD4-Positive T-Lymphocytes, Cells, Cultured (PMID 27838757)
- Arsenicals affects regulation of gene expression, in Fetal Blood (PMID 24327377)
- Arsenicals results in increased regulation of telomere maintenance via telomere lengthening, in Leukocytes, Telomere (PMID 30291661)
- Arsenicals results in decreased telomere maintenance, in Leukocytes (PMID 27084675)
- [OGG1 protein polymorphism affects the susceptibility to Arsenic] affects the reaction [Arsenicals results in decreased telomere maintenance], in Leukocytes (PMID 27084675)
- [XRCC1 protein polymorphism affects the susceptibility to Arsenic] affects the reaction [Arsenicals results in decreased telomere maintenance], in Leukocytes (PMID 27084675)
